Pathway figure: Calmodulin-Kinases: Modulators of Neuronal Development and Plasticity
Paper: Calmodulin-Kinases: Modulators of Neuronal Development and Plasticity. Gary A. Wayman, et al. Neuron. ;59(6):914-931. PMC2664743, F4
Candidate Homo sapiens genes, from OCR of the figure and alias matching: BDNF, MIR132, WNT2

Caption: (Top right) Neurotropins. Initial outgrowth of neurites to form dendrites (total length ~100 μm) is regulated in part by spontaneous and/or neurotropin-mediated (e.g., BDNF) activation of lipid-modified CaMKIγ that is colocalized in a lipid raft with Rac and its GEF, STEF. This signaling pathway is postulated to enhance actin polymerization and thereby promote dendrite formation. Neuronal Activity. Continued dendritic arborization (total length >1000 μm) via neuronal activity requires Ca2+ influx through the NMDAR to activate CaMKK and both α and γ CaMKI. The CaMKIγ activates the MEK/Erk pathway to stimulate CREB-dependent synthesis of Wnt-2 and microRNA132 (miR132). Wnts are known to stimulate dendritic development via β-catenins, and miR132 suppresses translation of p250GAP, thereby stimulating Rac1 and dendritic outgrowth. Downstream targets of CaMKIα in this system remain to be identified—potential candidates are discussed in the text (Neuronal Development and ). Modified figure used by permission ().
